Organism: Brucella suis (strain ATCC 23445 / NCTC 10510)

Member: Bifunctional protein FolD, gene folD (BSUIS_B0773), UniProt A9WZ75, EC 1.5.1.5, 3.5.4.9
  (6R)-5,10-methylene-5,6,7,8-tetrahydrofolate + NADP(+) = (6R)-5,10-methenyltetrahydrofolate + NADPH [RHEA:22812]
  (6R)-5,10-methenyltetrahydrofolate + H2O = (6R)-10-formyltetrahydrofolate + H(+) [RHEA:23700]
  Evidence for the pathway: by sequence model
Member: Serine hydroxymethyltransferase, gene glyA (BSUIS_A0799), UniProt B0CL90, EC 2.1.2.1
  (6R)-5,10-methylene-5,6,7,8-tetrahydrofolate + glycine + H2O = (6S)-5,6,7,8-tetrahydrofolate + L-serine [RHEA:15481]
  Cofactors: pyridoxal 5'-phosphate
  Location: Cytoplasm
  Evidence for the pathway: by sequence model

Pathway: tetrahydrofolate interconversion (one-carbon metabolism) in Brucella suis (strain ATCC 23445 / NCTC 10510).
